Pathway: (R)-pantothenate biosynthesis
Organism: Yersinia pseudotuberculosis serotype I (strain IP32953)

Class: Cofactor biosynthesis

Sub-pathway: (R)-pantoate from 3-methyl-2-oxobutanoate
Step 1 of 2: 3-methyl-2-oxobutanoate hydroxymethyltransferase, gene panB (YPTB0730), UniProt Q66EG3, EC 2.1.2.11
  (6R)-5,10-methylene-5,6,7,8-tetrahydrofolate + 3-methyl-2-oxobutanoate + H2O = 2-dehydropantoate + (6S)-5,6,7,8-tetrahydrofolate [RHEA:11824]
  Cofactors: Mg(2+)
  Location: Cytoplasm
  Evidence for the pathway: by sequence model

Sub-pathway: beta-alanine from L-aspartate
Step 1 of 1: Aspartate 1-decarboxylase, gene panD (YPTB0728), UniProt Q66EG5, EC 4.1.1.11
  L-aspartate + H(+) = beta-alanine + CO2 [RHEA:19497]
  Cofactors: pyruvate
  Location: Cytoplasm
  Evidence for the pathway: by sequence model

Sub-pathway: (R)-pantothenate from (R)-pantoate and beta-alanine
Step 1 of 1: Pantothenate synthetase, gene panC (YPTB0729), UniProt Q66EG4, EC 6.3.2.1
  (R)-pantoate + beta-alanine + ATP = (R)-pantothenate + AMP + diphosphate + H(+) [RHEA:10912]
  Location: Cytoplasm
  Evidence for the pathway: by sequence model
